High Resolution Genomic Scans Reveal Genetic Architecture Controlling Alcohol Preference in Bidirectionally Selected Rat Model
High Resolution Genomic Scans Reveal Genetic Architecture Controlling Alcohol Preference in Bidirectionally Selected Rat Model. Chiao-Ling Lo, et al. PLoS Genet. 2016 Aug;12(8):e1006178. PMC4973992, F6

These genes code for proteins that are key elements of excitatory transmission, including ionotropic NMDA (Grin2a) and AMPA (Gria3), and modulatory metabotropic receptors mGluR1 (Grm1) and mGluR8 (Grm8). The vesicular glutamate transporters Slc17a5, Slc17a8 are associated with the efficiency of the glutamate presynaptic repackaging. In addition, the glutamate receptor interacting protein 1 (Grip1) is involved in synaptic trafficking of AMPA and can mediate synaptic strength and synaptic memory. Misregulation of glutamate receptor signaling has been indicated in AP (see ).

Automatic matches of the figure's words to Homo sapiens gene names (unchecked): GLS, SLC38A1, GRM8, GRM2, PICK1, GRM7, GRM1, GRM4, GRM6, GRM5, GRM3
